Relations of Homo sapiens 9H-xanthine in HumanCyc, through Pathway Commons
Pathway Commons derived these pairs by rule from the database's reactions. Any PMIDs belong to those reactions, and may not test the pair.

9H-xanthine is used to produce hydrogen peroxide [PMID 1643670, 8343533, 8670112, 12637268, 16087479, 16756494 and 3 more].